3',4',7-trihydroxyisoflavone
Homo sapiens, Comparative Toxicogenomics Database, MeSH C061213

3',4',7-trihydroxyisoflavone results in increased expression of mRNA:
- BAX, CASP3, CASP9, TP53 (PMID 22914566)

3',4',7-trihydroxyisoflavone results in decreased expression of mRNA:
- ABCB1, ABCC1, ABCC2 (PMID 22914566)

3',4',7-trihydroxyisoflavone results in increased activity of protein:
- CASP3, CASP9 (PMID 22914566)

Interactions in context:
- 3',4',7-trihydroxyisoflavone inhibits the reaction [Epirubicin results in increased expression of ABCB1 mRNA] (PMID 22914566)
- Acetylcysteine inhibits the reaction [3',4',7-trihydroxyisoflavone results in decreased expression of ABCB1 mRNA] (PMID 22914566)
- Ascorbic Acid inhibits the reaction [3',4',7-trihydroxyisoflavone results in decreased expression of ABCB1 mRNA] (PMID 22914566)
- CAT protein inhibits the reaction [3',4',7-trihydroxyisoflavone results in decreased expression of ABCB1 mRNA] (PMID 22914566)
- 3',4',7-trihydroxyisoflavone inhibits the reaction [Epirubicin results in increased expression of ABCC1 mRNA] (PMID 22914566)
- Acetylcysteine inhibits the reaction [3',4',7-trihydroxyisoflavone results in decreased expression of ABCC1 mRNA] (PMID 22914566)
- Ascorbic Acid inhibits the reaction [3',4',7-trihydroxyisoflavone results in decreased expression of ABCC1 mRNA] (PMID 22914566)
- CAT protein inhibits the reaction [3',4',7-trihydroxyisoflavone results in decreased expression of ABCC1 mRNA] (PMID 22914566)
- 3',4',7-trihydroxyisoflavone inhibits the reaction [Epirubicin results in increased expression of ABCC2 mRNA] (PMID 22914566)
- Acetylcysteine inhibits the reaction [3',4',7-trihydroxyisoflavone results in decreased expression of ABCC2 mRNA] (PMID 22914566)
- Ascorbic Acid inhibits the reaction [3',4',7-trihydroxyisoflavone results in decreased expression of ABCC2 mRNA] (PMID 22914566)
- CAT protein inhibits the reaction [3',4',7-trihydroxyisoflavone results in decreased expression of ABCC2 mRNA] (PMID 22914566)
- 3',4',7-trihydroxyisoflavone promotes the reaction [Epirubicin results in increased expression of BAX mRNA] (PMID 22914566)
- Epirubicin promotes the reaction [3',4',7-trihydroxyisoflavone results in increased expression of BAX mRNA] (PMID 22914566)
- 3',4',7-trihydroxyisoflavone promotes the reaction [Epirubicin results in increased expression of CASP3 mRNA] (PMID 22914566)
- Epirubicin promotes the reaction [3',4',7-trihydroxyisoflavone results in increased activity of CASP3 protein] (PMID 22914566)
- Epirubicin promotes the reaction [3',4',7-trihydroxyisoflavone results in increased expression of CASP3 mRNA] (PMID 22914566)
- 3',4',7-trihydroxyisoflavone promotes the reaction [Epirubicin results in increased expression of CASP9 mRNA] (PMID 22914566)
- Epirubicin promotes the reaction [3',4',7-trihydroxyisoflavone results in increased activity of CASP9 protein] (PMID 22914566)
- Epirubicin promotes the reaction [3',4',7-trihydroxyisoflavone results in increased expression of CASP9 mRNA] (PMID 22914566)
- 3',4',7-trihydroxyisoflavone promotes the reaction [Epirubicin results in increased expression of TP53 mRNA] (PMID 22914566)
- Epirubicin promotes the reaction [3',4',7-trihydroxyisoflavone results in increased expression of TP53 mRNA] (PMID 22914566)

Effects on cell and tissue processes:
- [sodium arsenite affects heterocycle metabolic process] which results in increased abundance of 3',4',7-trihydroxyisoflavone, in Hep G2 Cells (PMID 38734222)
